5,6-Epoxytetraene (cpd10512) in ModelSEED biochemistry

formula C20H29O4, charge -1, mass 333.0; SMILES CCCCC[C@H](O)/C=C/C=C\C=C\C=C\[C@@H]1O[C@H]1CCCC(=O)[O-]; InChIKey YNHSGCYEQVDEOY-UZDWIPAXSA-M

Synonyms: (7E,9E,11Z,13E)-(5S,6S,15S)-5,6-Epoxy-15-hydroxyeicosa-7,9,11,13- tetraenoic acid; (7E,9E,11Z,13E)-(5S,6S,15S)-5,6-Epoxy-15-hydroxyeicosa-7,9,11,13-tetraenoic acid; (7E,9E,11Z,13E)-(5S,6S,15S)-5,6-Epoxy-15-hydroxyicosa-7,9,11,13- tetraenoic acid; (7E,9E,11Z,13E)-(5S,6S,15S)-5,6-Epoxy-15-hydroxyicosa-7,9,11,13-tetraenoic acid

KEGG C14815

Consumed in:
- H2O + 5,6-Epoxytetraene <=> LXA4 (rxn04838, EC 3.3.2.-)
- H2O + 5,6-Epoxytetraene <=> LXB4 (rxn04839, EC 3.3.2.-)